Ethylmaleimide
Homo sapiens, Comparative Toxicogenomics Database, MeSH D005033

Ethylmaleimide results in decreased activity of protein:
- GAD1, GAD2 (PMID 15836621)
- ABCB1 (PMID 2900677)

Ethylmaleimide affects the activity of protein:
- ABCC1 (PMID 9096673)

Ethylmaleimide results in increased glutathionylation of protein:
- ATP7A (PMID 20566629)

Ethylmaleimide results in increased expression of protein:
- F3 (PMID 25569083)

Ethylmaleimide results in increased alkylation of protein:
- MT3 (PMID 12383939)

Ethylmaleimide results in increased activity of protein:
- SLC12A5 (PMID 20086212)

Interactions in context:
- Ethylmaleimide inhibits the reaction [ABCC1 protein results in increased export of 2',7'-bis-(carboxypropyl)-5(6)-carboxyfluorescein] (PMID 16101123)
- Ethylmaleimide inhibits the reaction [APEX1 protein inhibits the reaction [Hydrogen Peroxide results in decreased activity of MAPK1 protein]] (PMID 23370007)
- Dithiothreitol inhibits the reaction [Ethylmaleimide results in increased glutathionylation of ATP7A protein] (PMID 20566629)
- Ethylmaleimide inhibits the reaction [Glutathione results in decreased activity of CFTR protein] (PMID 15657297)
- Ethylmaleimide inhibits the reaction [DUSP23 protein results in decreased phosphorylation of nitrophenylphosphate] (PMID 15147733)
- HOXB13 protein results in increased susceptibility to Ethylmaleimide (PMID 24213000)
- Ethylmaleimide promotes the reaction [Thiram results in decreased activity of HSD11B2 protein] (PMID 22796344)
- Ethylmaleimide inhibits the reaction [IL1A protein results in increased expression of SOD2 mRNA] (PMID 7476933)
- Ethylmaleimide inhibits the reaction [IL1A protein results in increased expression of SOD2 protein] (PMID 7476933)
- Ethylmaleimide promotes the reaction [OSM protein binds to LTBR protein] (PMID 37193757)
- Ethylmaleimide inhibits the reaction [SUMO2 protein binds to SENP1 protein] (PMID 26060329)
- Ethylmaleimide inhibits the reaction [SUMO2 protein binds to SENP6 protein] (PMID 26060329)
- Ethylmaleimide inhibits the reaction [SLC12A5 protein results in increased import of Thallium] (PMID 20086212)
- Ethylmaleimide inhibits the reaction [SLC16A1 protein results in increased uptake of Lactic Acid] (PMID 15804185)
- Ethylmaleimide inhibits the reaction [TNF protein results in increased expression of SOD2 mRNA] (PMID 7476933)
- Ethylmaleimide inhibits the reaction [TNF protein results in increased expression of SOD2 protein] (PMID 7476933)
- Ethylmaleimide inhibits the reaction [CD 437 results in increased cleavage of SP1 protein] (PMID 9343396)

Effects on cell and tissue processes:
- Ethylmaleimide results in decreased benzoate transport, in Caco-2 Cells (PMID 8140053)
- [Ethylmaleimide results in decreased benzoate transport] which results in decreased uptake of Benzoic Acid, in Caco-2 Cells (PMID 8140053)
- Ethylmaleimide inhibits the reaction [plumbagin results in increased cell death], in Breast, Cell Line, Tumor (PMID 31276663)
- Ethylmaleimide inhibits the reaction [[Mercuric Chloride co-treated with Tetradecanoylphorbol Acetate] promotes the reaction [F3 protein results in increased coagulation]], in HL-60 Cells (PMID 35022635)
- Ethylmaleimide results in increased glutathione biosynthetic process, in Neurons, Cell Line, Tumor (PMID 30905860)
- [Ethylmaleimide results in increased glutathione biosynthetic process] which results in increased abundance of Glutathione, in Neurons, Cell Line, Tumor (PMID 30905860)
- Ethylmaleimide results in increased negative regulation of monooxygenase activity, in Microsomes, Liver (PMID 28726718)
- [Ethylmaleimide results in increased negative regulation of monooxygenase activity] which results in decreased oxidation of Midazolam, in Microsomes, Liver (PMID 28726718)
- [[Ethylmaleimide results in increased negative regulation of monooxygenase activity] which results in decreased oxidation of Midazolam] which results in decreased chemical synthesis of 1-hydroxymethylmidazolam, in Microsomes, Liver (PMID 28726718)
- [Ethylmaleimide results in increased negative regulation of monooxygenase activity] which results in decreased oxidation of Tacrine, in Microsomes, Liver (PMID 28726718)
- [[Ethylmaleimide results in increased negative regulation of monooxygenase activity] which results in decreased oxidation of Tacrine] which results in decreased chemical synthesis of velnacrine, in Microsomes, Liver (PMID 28726718)
- [Ethylmaleimide results in increased negative regulation of monooxygenase activity] which results in decreased oxidation of Testosterone, in Microsomes, Liver (PMID 28726718)
- [[Ethylmaleimide results in increased negative regulation of monooxygenase activity] which results in decreased oxidation of Testosterone] which results in decreased chemical synthesis of 6 beta-hydroxytestosterone, in Microsomes, Liver (PMID 28726718)
- Ethylmaleimide results in increased positive regulation of monooxygenase activity, in Microsomes, Liver (PMID 28726718)
- [Ethylmaleimide results in increased positive regulation of monooxygenase activity] which results in increased oxidation of Mephenytoin, in Microsomes, Liver (PMID 28726718)
- [[Ethylmaleimide results in increased positive regulation of monooxygenase activity] which results in increased oxidation of Mephenytoin] which results in increased chemical synthesis of 4-hydroxymephenytoin, in Microsomes, Liver (PMID 28726718)
- [Ethylmaleimide results in increased positive regulation of monooxygenase activity] which results in increased oxidation of Warfarin, in Microsomes, Liver (PMID 28726718)
- [[Ethylmaleimide results in increased positive regulation of monooxygenase activity] which results in increased oxidation of Warfarin] which results in increased chemical synthesis of 7-hydroxywarfarin, in Microsomes, Liver (PMID 28726718)
- Ethylmaleimide inhibits the reaction [IL1A protein results in increased positive regulation of NF-kappaB transcription factor activity], in Lung, Cell Line, Tumor (PMID 7476933)
- Ethylmaleimide inhibits the reaction [TNF protein results in increased positive regulation of NF-kappaB transcription factor activity], in Lung, Cell Line, Tumor (PMID 7476933)
- Ethylmaleimide inhibits the reaction [plumbagin results in increased vacuole organization], in Breast, Cell Line, Tumor, Cytoplasm (PMID 31276663)
- Ethylmaleimide affects xenobiotic metabolic process, in Microsomes, Liver (PMID 28726718)
- [Ethylmaleimide affects xenobiotic metabolic process] affects the abundance of [Ticlopidine metabolite binds to Ethylmaleimide metabolite], in Microsomes, Liver (PMID 28726718)
- [Ethylmaleimide affects xenobiotic metabolic process] results in decreased abundance of [Ticlopidine metabolite binds to Ticlopidine metabolite], in Microsomes, Liver (PMID 28726718)
